# Cytosol;Nucleoli;Vesicles
Organism: Homo sapiens
Source: HPA subcellular, additional location

Members (2):
- ETV3, KLF6